Lipid Biosynthesis (Glycolipid), Pseudo reaction in Methanothermobacter thermautotrophicus str. Delta H
Subsystem of Casini2022 - genome scale metabolic model (iMTD22IC) of Methanothermobacter thermautotrophicus Delta H (BioModels MODEL2211290001), a genome-scale metabolic model of Methanothermobacter thermautotrophicus str. Delta H. It holds 1 reaction.

reaction | equation | compartment | EC | gene rule | PMID
FUDPDGLC: fake udp-deoxyglycosyl biosynthesis | 2-deoxy-D-glucose, 2-deoxyglucose + UTP, Uridine 5'-triphosphate, Uridine triphosphate ⇌ Phosphate + UDP-2-deoxy-D-glucose + Intracellular proton, H+_c | cytosol | - | - | -